Caption: 4-HNE-triggered lipolysis in adipocytes involves the activation of the cAMP/PKA/HSL pathway as well as the suppression of the AMPK pathway. Both AC activation and PDE3B inhibition potentially contribute to 4-HNE-induced increase of intracellular cAMP levels. PKA, protein kinase A; HSL, hormone-sensitive lipase; AMPK, AMP-activated protein kinase; P, phosphorylation; TG, triglyceride; FFA, free fatty acids; AC, adenylyl cyclase; PDE3B, phosphodiesterase 3B; ? hypothetic mechanism.
Paper: Increased 4-Hydroxynonenal Formation Contributes to Obesity-Related Lipolytic Activation in Adipocytes. Ximei Zhang, et al. PLoS One. 2013;8(8):e70663. PMC3734238, Figure 7
Pathway figure: Increased 4-Hydroxynonenal Formation Contributes to Obesity-Related Lipolytic Activation in Adipocytes
